Methylmethacrylate
Homo sapiens, Comparative Toxicogenomics Database, MeSH D020366

Methylmethacrylate results in increased expression of mRNA:
- CCL2, CXCL8, IL1B, IL6, TNF (PMID 17498896)
- GSTA1 (PMID 19029078)

Methylmethacrylate results in decreased expression of protein:
- CXCL14 (PMID 31734321)

Methylmethacrylate results in increased expression of protein:
- CXCL8 (PMID 25617811)
